role of mef2d in t-cell apoptosis
Signed pathway graph from BioCarta. Organism: Homo sapiens.

- HDAC2 is released or formed from HDAC/HDAC2/MEF2D/CABIN1
- MEF2D is released or formed from HDAC/HDAC2/MEF2D/CABIN1
- MEF2D activates transcription of (+) NR4A1
- PIP2 activates or gives rise to (+) IP3; DAG
- IP3 activates or gives rise to (+) Ca2+
- Ca2+ activates or gives rise to (+) Calpain2; PKC
- Calpain2 promotes (+) degradation (process)
- PTPRC activates or gives rise to (+) FYN; LCK
- CaM/Ca ++ is a complex of CaM, Ca2+
- CaM/Ca ++ activates or gives rise to (+) Calcineurin; CaM/Ca ++
- Calcineurin is a complex of CaM/Ca ++, Calcineurin/Cabin1
- Calcineurin activates or gives rise to (+) NFATc
- NFATc activates transcription of (+) NR4A1
- HDAC1 is released or formed from CaM/Ca ++, HDAC/HDAC2/MEF2D/CABIN1
- EP300 activates transcription of (+) NR4A1
- NR4A1 promotes (+) apoptosis (process)
- TCR-CD3/MHC II/CD4 is a complex of CD4, MHC class II, TCR-CD3
- TCR-CD3/MHC II/CD4/LCK is a complex of LCK, TCR-CD3/MHC II/CD4
- TCR-CD3/MHC II/CD4/LCK/ZAP70 is a complex of ZAP70, TCR-CD3/MHC II/CD4/LCK
- TCR-CD3/MHC II/CD4/LCK/ZAP70 activates or gives rise to (+) LAT
- LAT activates or gives rise to (+) PLCG1
- PLCG1 activates or gives rise to (+) DAG
- DAG activates or gives rise to (+) PKC
- PKC activates or gives rise to (+) CABIN1
- CABIN1 is released or formed from HDAC/HDAC2/MEF2D/CABIN1, Calcineurin/Cabin1
- CABIN1 promotes (+) degradation (process)

Genes (16): CABIN1, CALM3, CD4, EP300, FYN, HDAC1, HDAC2, LAT, LCK, MEF2D, NFATC1, NR4A1, PLCG1, PRRT2, PTPRC, ZAP70